Overview of Modular Assembly of Drug Safety Subnetworks (MADSS)
Systems pharmacology augments drug safety surveillance. Tal Lorberbaum, et al. Clin Pharmacol Ther. 2015 Feb;97(2):151-158. PMC4325423, F1

Overview of Modular Assembly of Drug Safety Subnetworks (MADSS). Orange boxes indicate data sources used in this analysis. Gray boxes indicate additional data sources not used in this study but supported by the method. Beginning with a human protein-protein interaction network (interactome) built from such data as experimental evidence, metabolic pathway databases, text mining, and interactions predicted from co-expression data, we isolate all medium-confidence interactions and above. Seed proteins with demonstrated genetic links to the adverse event (AE) are subsequently annotated. We next apply four adapted network analysis functions to score all proteins in the interactome on their connectivity to the seed set. Proteins with high scores embody an AE neighborhood (gray dotted circle); drugs targeting proteins in this subnetwork are predicted to elicit AEs. We assign positive and negative control drugs to their highest-scoring target. We then combine the four AE neighborhoods (one for each pairwise network function) by training a random forest classifier to generate a subnetwork (SubNet) model (red dotted circle). We integrate MWAS and systems pharmacology (SubNet) models using a logistic regression classifier to predict drug safety.
